DDN, (b) GDNPN, and (c) GDNnon-PN of PI3K events in ERBB2 signaling (M570) pathway
KNOWLEDGE-ASSISTED APPROACH TO IDENTIFY PATHWAYS WITH DIFFERENTIAL DEPENDENCIES. Gil Speyer, et al. Pac Symp Biocomput. ;21:33-44. PMC4721243, F4

(a) DDN, (b) GDNPN, and (c) GDNnon-PN of PI3K events in ERBB2 signaling (M570) pathway

Possible Homo sapiens genes, matched automatically to the figure's text: CREB1, AKT3, NRG1, ERBB3, NRG2, GRB2, THEM4, CASP9, CDKN1B, HBEGF, EGF, EGFR, CHUK, GAB1, FOXO4, PTEN, FOXO3, EREG, RICTOR, TSC2, BAD, NR4A1, ERBB2, RPS6KB2, CDKN1A, MDM2, GSK3A, PIK3CA, ERBB4, DDN
